Possible Homo sapiens genes, matched automatically to the figure's text: KAT2B, SAG, TH, SMO

Caption: Summary illustration of this study. Red ovals indicate KAT2B; green circles indicate IFT-B particles; blue circles indicate SMO; light grey circles indicate α-tubulin. The color intensity indicates the abundance. (a, b) During ciliogenesis, the basal expression level and subcellular localization of Kat2b in the cytosol, centrosome, and basal body gradually increased. Kat2b interacts with α-tubulin and regulates the acetylation level of α-tubulin via its catalytic activity. When Kat2b was depleted, the rate of cilium assembly was delayed, causing less acetylation level of α-tubulin, and the recruitment of IFT to be impaired. (c) When the Hh signaling pathway was activated using SAG treatment, the recruitment of SMO along the cilium is less under the absence of Kat2b
Paper: Loss of Kat2b impairs intraflagellar transport and the Hedgehog signaling pathway in primary cilia. Jae Hee Jun, et al. Sci Rep. 2025;15(NA). PMC11739504, F7
Pathway figure: Summary illustration of this study
